iG2583_1286: Glyoxylate Metabolism
Organism: Escherichia coli O55:H7 str. CB9615
4 reactions and 4 genes.

1. Glycerate kinase, EC 2.7.1.31
   ATP + (R)-Glycerate → 3-Phospho-D-glycerate + ADP + H+  (cytosol)
   Genes: glxK

2. Glycolate dehydrogenase (NAD), EC 1.1.1.79, 1.1.1.26, 1.1.1.29
   Glyoxylate + H+ + NADH → Glycolate + NAD+  (cytosol)
   Genes: ghrB or ghrA

3. Glycolate dehydrogenase (NADP), EC 1.1.1.79
   Glyoxylate + H+ + NADPH → Glycolate + NADP+  (cytosol)
   Genes: ghrA or ghrB

4. Glyoxalate carboligase, EC 4.1.1.47
   2 Glyoxylate + H+ → 2-Hydroxy-3-oxopropanoate + CO2  (cytosol)
   Genes: gcl

Genes: glxK, ghrB, ghrA, gcl